Organism: Azotobacter vinelandii (strain DJ / ATCC BAA-1303)

Sub-pathway: L-isoleucine from 2-oxobutanoate
Step 2 of 4: Ketol-acid reductoisomerase (NADP(+)), gene ilvC (Avin_42500), UniProt C1DFH7, EC 1.1.1.86
  (2R)-2,3-dihydroxy-3-methylbutanoate + NADP(+) = (2S)-2-acetolactate + NADPH + H(+) [RHEA:22068]
  (2R,3R)-2,3-dihydroxy-3-methylpentanoate + NADP(+) = (S)-2-ethyl-2-hydroxy-3-oxobutanoate + NADPH + H(+) [RHEA:13493]
  Cofactors: Mg(2+)
  Function: Involved in the biosynthesis of branched-chain amino acids (BCAA). Catalyzes an alkyl-migration followed by a ketol-acid reduction of (S)-2-acetolactate (S2AL) to yield (R)-2,3-dihydroxy-isovalerate. In the isomerase reaction, S2AL is rearranged via a Mg-dependent methyl migration to produce 3-hydroxy-3-methyl-2-ketobutyrate (HMKB). In the reductase reaction, this 2-ketoacid undergoes a metal-dependent reduction by NADPH to yield (R)-2,3-dihydroxy-isovalerate.
  Evidence for the pathway: by sequence model
Step 3 of 4: Dihydroxy-acid dehydratase, gene ilvD (Avin_03310), UniProt C1DI94, EC 4.2.1.9
  (2R)-2,3-dihydroxy-3-methylbutanoate => 3-methyl-2-oxobutanoate + H2O [RHEA:24809]
  (2R,3R)-2,3-dihydroxy-3-methylpentanoate => (S)-3-methyl-2-oxopentanoate + H2O [RHEA:27694]
  Cofactors: [2Fe-2S] cluster, Mg(2+)
  Evidence for the pathway: by sequence model

Pathway: L-isoleucine biosynthesis (amino-acid biosynthesis) in Azotobacter vinelandii (strain DJ / ATCC BAA-1303).
